Limonin
KEGG compound C03514
Also called: Evodin

## Properties
  Formula: C26H30O8
  Exact mass: 470.1941
  Mol weight: 470.51

## Reactions
  UDP-glucose + Limonin <=> Glucosyl-limonin + UDP (R05325, EC 2.4.1.210)
  Limonin + H2O <=> Limonoate A-ring-lactone (R08462, EC 3.1.1.36)

## Classification
  Phytochemical compounds > Terpenoids > Triterpenoids (C30) > Limonoids

## Cross-references
  CAS: 1180-71-8
  PubChem: 6323
  ChEBI: 16226
  KNApSAcK: C00003719
  NIKKAJI: J9.856F
